PRLHR: pathway-derived functional interactions
Reactome functional interaction network. Organism: Homo sapiens.

- PRLHR is functionally linked, without direction, to [same complex, shared input] PRLH.